# L-1-Aminopropan-2-ol O-phosphate
KEGG compound C04126
Also called: (S)-1-Aminopropan-2-yl phosphate

Properties:
- Formula: C3H10NO4P
- Exact mass: 155.0347
- Mol weight: 155.0896

Cross-references:
- PubChem: 6812
- ChEBI: 28293
- NIKKAJI: J2.746.922A
